RHEA:22704: ricinine nitrilase

Enzyme classification: EC 3.5.5.2, ricinine nitrilase
Equation: ricinine + 2 H2O = 4-methoxy-1-methyl-2-oxo-1,2-dihydropyridine-3-carboxylate + NH4(+)
Left side:
- ricinine: CHEBI:18043; formula C8H8N2O2, charge 0; SMILES COc1ccn(C)c(=O)c1C#N
- 2 x H2O [water]: CHEBI:15377; formula H2O, charge 0; SMILES O
Right side:
- 4-methoxy-1-methyl-2-oxo-1,2-dihydropyridine-3-carboxylate: CHEBI:58238; formula C8H8NO4, charge -1; SMILES COc1ccn(C)c(=O)c1C(=O)[O-]
- NH4(+) [ammonium]: CHEBI:28938; formula H4N, charge 1; SMILES [NH4+]
Reaction SMILES (left to right): COC1=C(C#N)C(=O)N(C)C=C1.[H]O[H].[H]O[H]>>COC1=C(C(=O)[O-])C(=O)N(C)C=C1.[H][N+]([H])([H])[H]
Status: approved, chemically balanced.
Gene Ontology function: GO:0047426 ricinine nitrilase activity
Cross-references: MetaCyc 3.5.5.2-RXN; KEGG R03593

Literature: PMID:11380987, PMID:14247679, PMID:14247680
